A KEGG ortholog group

## Reactions catalysed
- Sphingosine + ATP <=> Sphingosine 1-phosphate + ADP (R01926)
- ATP + Sphinganine <=> ADP + Sphinganine 1-phosphate (R02976)

## Pathways
- Sphingolipid metabolism (map00600)
- Metabolic pathways (map01100)
- Calcium signaling pathway (map04020)
- Sphingolipid signaling pathway (map04071)
- Phospholipase D signaling pathway (map04072)
- Efferocytosis (map04148)
- VEGF signaling pathway (map04370)
- Apelin signaling pathway (map04371)
- Fc gamma R-mediated phagocytosis (map04666)
- Tuberculosis (map05152)

## Modules
- Sphingosine degradation (M00100)

## Functional classification
- Enzymes > 2. Transferases > 2.7  Transferring phosphorus-containing groups > 2.7.1  Phosphotransferases with an alcohol group as acceptor > 2.7.1.91  this ortholog

This ortholog is sphingosine kinase.
KEGG ortholog K04718
Symbol: SPHK
EC: 2.7.1.91

## Genes in model organisms
- Homo sapiens (human): SPHK2, SPHK1
- Mus musculus (house mouse): Sphk1, Sphk2
- Drosophila melanogaster (fruit fly): Sk1, Sk2
- Caenorhabditis elegans (nematode): sphk-1
- Saccharomyces cerevisiae (budding yeast): LCB5, LCB4
- Arabidopsis thaliana (thale cress): SPHK2, SPHK1
- Rattus norvegicus (rat): Sphk1, Sphk2
- Danio rerio (zebrafish): sphk2, sphk1
- Schizosaccharomyces pombe (fission yeast): lcb4
- Oryza sativa japonica (Japanese rice): 4327845, 4343607

## Cross-references
- GO: 0008481

## References
- Nava VE et al. Functional characterization of human sphingosine kinase-1. FEBS Lett 473:81-4 (2000) doi:10.1016/S0014-5793(00)01510-6
- Liu H et al. Molecular cloning and functional characterization of a novel mammalian sphingosine kinase type 2 isoform. J Biol Chem 275:19513-20 (2000) doi:10.1074/jbc.M002759200
